S-adenosylmethioninamine biosynthesis in Pseudomonas fluorescens (strain Pf0-1)

Class: Amine and polyamine biosynthesis

Sub-pathway: S-adenosylmethioninamine from S-adenosyl-L-methionine
Step 1 of 1: S-adenosylmethionine decarboxylase proenzyme, gene speD (Pfl01_5109), UniProt Q3K5V8, EC 4.1.1.50
  S-adenosyl-L-methionine + H(+) = S-adenosyl 3-(methylsulfanyl)propylamine + CO2 [RHEA:15981]
  Cofactors: pyruvate
  Function: Catalyzes the decarboxylation of S-adenosylmethionine to S-adenosylmethioninamine (dcAdoMet), the propylamine donor required for the synthesis of the polyamines spermine and spermidine from the diamine putrescine.
  Evidence for the pathway: by sequence model
